Organism: Selenomonas ruminantium

Sub-pathway: (S)-lactate from pyruvate
Step 1 of 1: L-lactate dehydrogenase, gene ldh, UniProt Q9EVR0, EC 1.1.1.27
  (S)-lactate + NAD(+) = pyruvate + NADH + H(+) [RHEA:23444] PMID:11821921
  Location: Cytoplasm

Pathway: pyruvate fermentation to lactate (fermentation) in Selenomonas ruminantium.
